Organism: Pseudomonas aeruginosa PAO1
Location: Outer Membrane Vesicle

Protein: TssJ1 (tssJ1, PA0080)